Hexanes
Homo sapiens, Comparative Toxicogenomics Database, MeSH D006586

Hexanes results in increased expression of protein:
- CCL5, CSF2, CXCL8 (PMID 11306435)

Hexanes results in increased expression of mRNA:
- BAX, POLD4 (PMID 33064461)

Hexanes results in decreased expression of mRNA:
- FN1 (PMID 33064461)
